FMN regulon
Bifidobacterium gallicum DSM 20093, RegPrecise 3

Biological process: Riboflavin biosynthesis
Effector: Flavin mononucleotide
Regulator family: RF00050
Regulog: FMN - Bifidobacteriaceae
Regulator type: RNA regulatory element
Size: 2 genes in 1 operons
Method: comparative genomics reconstruction; positions are relative to the first gene's start codon

Regulated operons:
- ribU-ecfAAT. Element: CATAGTTTCAGGGAA... at -137 (score 81.8). Genes: ribU (BIFGAL_01827): Substrate-specific component RibU of riboflavin ECF transporter; ecfAAT (BIFGAL_01828): Duplicated ATPase component of energizing module of riboflavin ECF transporter / Transmembrane component of energizing module of riboflavin ECF transporter / Transmembrane component of energizing module of riboflavin ECF transporter.
